Relations of Homo sapiens SPTLC1 in PhosphoSitePlus, through Pathway Commons

SPTLC1 has its phosphorylation controlled by ABL1 [PMID 23629659].